MNXR164376: reaction in the MetaNetX namespace

Reaction: 5-phospho-alpha-D-ribose 1-diphosphate (MNXM1104453) + H2O (WATER) = diphosphate (MNXM11) + aldehydo-D-ribose 5-phosphate (MNXM1363911)
Mass and charge balanced.
Compounds:
- 5-phospho-alpha-D-ribose 1-diphosphate (MNXM1104453; chebi:58017), C5H8O14P3, charge -5, SMILES O=P([O-])([O-])OC[C@H]1O[C@H](OP(=O)([O-])OP(=O)([O-])[O-])[C@H](O)[C@@H]1O
- H2O (WATER; mnx:WATER), H2O, charge 0, SMILES [H]O[H]
- diphosphate (MNXM11; chebi:33019), HO7P2, charge -3, SMILES [H]OP(=O)([O-])OP(=O)([O-])[O-]
- aldehydo-D-ribose 5-phosphate (MNXM1363911; chebi:58273), C5H9O8P, charge -2, SMILES O=C[C@H](O)[C@H](O)[C@H](O)COP(=O)([O-])[O-]
EC numbers: 4.2.3

The same reaction in each source database:
- MetaCyc RXN-19537: 5-phospho-alpha-D-ribose 1-diphosphate + H2O => D-ribose 5-phosphate + diphosphate
